PHF20L1
Organism: Homo sapiens

Complexes listed under this subunit:
PHF20L1 x2 [PDB; PDB:6l1p, PDB:6l0x, PDB:6l10]